# HO-
KEGG compound C01328
Also called: OH-; Hydroxide ion

Properties:
* Formula: OH
* Exact mass: 17.0027
* Mol weight: 17.01

Reactions:
* Trithionate + HO- + NAD+ + 2 H2O <=> 3 HSO3- + NADH + H+ (R00295, EC 1.8.1.22)
* Thiocyanate + 2 H2O <=> Carbonyl sulfide + Ammonia + HO- (R05780, EC 3.5.5.8)

Cross-references:
* PubChem: 4539
* PDB-CCD: OH[PDBj]
